Organism: Homo sapiens
Source: CollecTRI2
Regulator class: DNA-binding transcription factor
Content: signed links from curated resources and from text mining of abstracts (ExTRI2); counts in brackets are statements of an increase or a decrease

Activated targets (2):
- CDH11 (cadherin 11): ExTRI2; PMID 25852491
- NTRK2 (neurotrophic receptor tyrosine kinase 2): ExTRI2; PMID 22752556

Targets with no sign in the literature, given a positive sign by the database's default rules (1):
- PLVAP (plasmalemma vesicle associated protein): ExTRI2; PMID 24576653

Regulator: FOXB1 (forkhead box B1)
